# Dhrs4, dehydrogenase/reductase (SDR family) member 4 (Mus musculus)

Lipid-related gene in the LIPID MAPS Proteome Database (LMP005904). Gene ID 28200. UniProt Q3UIB5, Q9D2U3.

Synonyms: AI043103; AI790593; CR; D14Ucla2; NDRD; PHCR; PSCD; RRD; mouNRDR
Map Location: 14 C3 14 28.19 cM
GO function: retinal dehydrogenase activity (IDA)
GO process: oxidation-reduction process (IDA); retinal metabolic process (IDA)
GO component: peroxisome (IDA)
Domains: Dehydrogenase/reductase SDR member 4-like; Glucose/ribitol dehydrogenase; NAD(P)-binding domain; Short-chain dehydrogenase/reductase SDR; Short-chain dehydrogenase/reductase, conserved site